CALM/PK (Calmodulin/phosphorylase kinase delta)
Signalling relations curated in SPIKE. Organism: Homo sapiens.

Family with members: CALM3, CALM1, CALM2
Member of: PHK (complex)